CYP19A1 (Aromatase, P11511), Homo sapiens
=========================================

Lipid metabolism enzyme curated in SwissLipids (SLP:000001716). Curated reactions: 7.

- 1 androstenedione + 1 O2 + 1 FMNH2 => 1 H2O + 1 19-hydroxyandrost-4-ene-3,17-dione + 1 H+ + 1 FMN [RHEA:38200]
- 1 O2 + 1 19-hydroxyandrost-4-ene-3,17-dione + 1 FMNH2 => 2 H2O + 1 19-oxo-androst-4-ene-3,17-dione + 1 H+ + 1 FMN [RHEA:38204]
- 1 O2 + 1 19-oxo-androst-4-ene-3,17-dione + 1 FMNH2 => 1 formate + 1 estrone + 1 H2O + 2 H+ + 1 FMN [RHEA:38208]
- 1 O2 + 1 FMNH2 + 1 17beta-hydroxy-5alpha-androstan-3-one => 1 FMN + 1 H+ + 1 H2O + 1 17beta,19-dihydroxy-3-oxo-5alpha-androstanone [RHEA:53201]
- 1 17beta,19-dihydroxy-3-oxo-5alpha-androstanone + 1 FMNH2 + 1 O2 => 1 FMN + 1 17beta-hydroxy-3,19-dioxo-5alpha-androstanone + 1 H+ + 2 H2O [RHEA:53205]
- O2 + estrone + reduced-[NADPH--hemoprotein reductase] => 2-hydroxyestrone + H2O + H+ + oxidized-[NADPH--hemoprotein reductase] [RHEA:47209]
- 1 FMNH2 + 1 17beta-hydroxy-3,19-dioxo-5alpha-androstanone + 1 O2 => 1 formate + 2 H+ + 1 FMN + 1 H2O + 1 17beta-hydroxy-3-oxo-19-nor-5alpha-androst-1-ene [RHEA:53277]